Text mining of the figure suggests these Homo sapiens genes: ERG, MSMO1, KCNH6, CUZD1

Caption: Schematic view of the ergosterol pathway and fluconazole inhibition. Outline of the post-squalene ergosterol biosynthetic pathway illustrating the step inhibited by fluconazole. Dashed arrows indicate no specification of intermediates, and red arrows highlight the genes that are upregulated in the Fab strain in hypoxic conditions.
Paper: Protein trafficking, ergosterol biosynthesis and membrane physics impact recombinant protein secretion in Pichia pastoris. Kristin Baumann, et al. Microb Cell Fact. 2011;10:93-93. PMC3219557, Figure 3
Pathway figure: Schematic view of the ergosterol pathway and fluconazole inhibition
